Ligand: COL6A1
Organism: Homo sapiens
Protein name: Collagen alpha-1(VI) chain

Receptors in cell-cell communication lists:
- ITGA6 (Integrin alpha-6): listed by CellTalkDB, EMBRACE (via LIANA), LIANA consensus, LRdb, NicheNet v2, OmniPath ligrecextra, Ramilowski 2015, iTALK; putative; stimulation; PMID 32196115
- ITGA1 (Integrin alpha-1): listed by CellTalkDB, EMBRACE (via LIANA), LRdb, NicheNet v2, OmniPath ligrecextra, Ramilowski 2015, iTALK; putative; stimulation; PMID 32196115
- ITGA2 (Integrin alpha-2): listed by CellTalkDB, EMBRACE (via LIANA), LRdb, NicheNet v2, OmniPath ligrecextra, Ramilowski 2015, iTALK; putative; stimulation; PMID 32196115
- ITGB1 (Integrin beta-1): listed by CellTalkDB, EMBRACE (via LIANA), LRdb, NicheNet v2, OmniPath ligrecextra, Ramilowski 2015, iTALK; putative; stimulation; PMID 32196115
- ITGA10+ITGB1: listed by CellChatDB (via LIANA), CellChatDB v2, CellPhoneDB (via LIANA), ICELLNET (via LIANA), LIANA consensus, OmniPath ligrecextra; COLLAGEN signalling; ecm-receptor; KEGG: hsa04512; PMID 15147720, 21421911, 16988024, 26857815
- ITGA11+ITGB1: listed by CellChatDB (via LIANA), CellChatDB v2, CellPhoneDB (via LIANA), ICELLNET (via LIANA), LIANA consensus, OmniPath ligrecextra; COLLAGEN signalling; ecm-receptor; KEGG: hsa04512; PMID 15147720, 21421911, 16988024, 26857815
- ITGA2+ITGB1: listed by CellChatDB (via LIANA), CellChatDB v2, CellPhoneDB (via LIANA), ICELLNET (via LIANA), LIANA consensus, OmniPath ligrecextra; COLLAGEN signalling; ecm-receptor; KEGG: hsa04512; PMID 15147720, 21421911, 16988024, 26857815
- ITGA1+ITGB1: listed by CellChatDB (via LIANA), CellChatDB v2, CellPhoneDB (via LIANA), ICELLNET (via LIANA), LIANA consensus; COLLAGEN signalling; ecm-receptor; KEGG: hsa04512
- CD44 (CD44 antigen): listed by CellChatDB (via LIANA), CellChatDB v2, LIANA consensus, OmniPath ligrecextra; COLLAGEN signalling; ecm-receptor; KEGG: hsa04512; stimulation
- GP6 (Platelet glycoprotein VI): listed by CellChatDB (via LIANA), CellChatDB v2, LIANA consensus, OmniPath ligrecextra; COLLAGEN signalling; ecm-receptor; KEGG: hsa04512; stimulation
- ITGA3+ITGB1: listed by CellChatDB (via LIANA), CellChatDB v2, LIANA consensus, OmniPath ligrecextra; COLLAGEN signalling; ecm-receptor; KEGG: hsa04512
- ITGA9+ITGB1: listed by CellChatDB (via LIANA), CellChatDB v2, LIANA consensus, OmniPath ligrecextra; COLLAGEN signalling; ecm-receptor; KEGG: hsa04512
- ITGAV+ITGB8: listed by CellChatDB (via LIANA), CellChatDB v2, LIANA consensus, OmniPath ligrecextra; COLLAGEN signalling; ecm-receptor; KEGG: hsa04512
- SDC1 (Syndecan-1): listed by CellChatDB (via LIANA), CellChatDB v2, LIANA consensus, OmniPath ligrecextra; COLLAGEN signalling; ecm-receptor; KEGG: hsa04512; stimulation
- SDC4 (Syndecan-4): listed by CellChatDB (via LIANA), CellChatDB v2, OmniPath ligrecextra; COLLAGEN signalling; ecm-receptor; KEGG: hsa04512; stimulation
- ITGB1+ITGA1: listed by CellPhoneDB v5, ICELLNET v2; Adhesion by Collagen/Integrin; adhesion-adhesion; ECM interaction: COL; PMID 15147720, 26857815, 16988024, 21421911
- ITGB1+ITGA10: listed by CellPhoneDB v5, ICELLNET v2; Adhesion by Collagen/Integrin; adhesion-adhesion; ECM interaction: COL; PMID 15147720, 26857815, 16988024, 21421911
- ITGB1+ITGA11: listed by CellPhoneDB v5, ICELLNET v2; Adhesion by Collagen/Integrin; adhesion-adhesion; ECM interaction: COL; PMID 15147720, 26857815, 16988024, 21421911
- ITGB1+ITGA2: listed by CellPhoneDB v5, ICELLNET v2; Adhesion by Collagen/Integrin; adhesion-adhesion; ECM interaction: COL; PMID 15147720, 26857815, 16988024, 21421911
- DDR1 (Epithelial discoidin domain-containing receptor 1): listed by ICELLNET v2; ECM interaction: COL; PMID 16626936, 9659900
- ITGA10 (Integrin alpha-10): listed by NicheNet v2
- ITGA11 (Integrin alpha-11): listed by NicheNet v2